# SaeR regulon

Organism: Staphylococcus aureus subsp. aureus N315
Source: RegPrecise 3
Regulator type: Transcription factor
Regulation mode: activator
Size: 32 genes in 22 operons
Method: comparative genomics reconstruction; positions are relative to the first gene's start codon

Regulated operons:
- coa. Sites: GTTAATGCTTTGTTTA at -103 (score 4.7); GTTAATATATAGTTAA at -82 (score 5.8). Genes: coa (SA0222): staphylocoagulase precursor.
- tst. Site: ATTAATATATATTTAA at -110 (score 5.2). Genes: tst (SA1819): toxic shock syndrome toxin-1.
- splA. Sites: TTTAATAAAATGTTAA at -121 (score 5.6); GTTAATTAATATTTAA at -99 (score 5.6). Genes: splA (SA1631): serine protease SplA.
- set15-SA0394. Site: ATTAATTTTTAGTTAA at -123 (score 5.3). Genes: set15 (SA0393): superantigen-like protein; SA0394: hypothetical protein.
- set13. Site: ATTAAAAATCAGTTAA at -175 (score 5.2). Genes: set13 (SA0389): superantigen-like protein.
- set11. Sites: GTTCAAAAATAGTTAA at -145 (score 5.2); GTTAAAAAGAGGTTAA at -134 (score 4.9). Genes: set11 (SA0387): superantigen-like protein.
- sbi. Site: GTTAATAATTAGTTAA at -92 (score 6.1). Genes: sbi (SA2206): IgG-binding protein SBI.
- sak. Sites: GTTAAATATTTGTTAA at -175 (score 5.5); GTTAATTATTTTTTAA at -164 (score 5.4). Genes: sak (SA1758): staphylokinase.
- saeP-saeQ-saeR-saeS. Sites: GTTAAGCGATATTTAA at -99 (score 5); GTTAAGAATTAGTTAA at -78 (score 5.9). Genes: saeP (SA0663): hypothetical protein SaeP; saeQ (SA0662): hypothetical protein SaeQ; saeR (SA0661): response regulator SaeR; saeS (SA0660): histidine protein kinase SaeS.
- SA1818. Sites: TTTATGTATTTGTTAA at -98 (score 4.7); GTTAATAATTATTTAA at -87 (score 5.8). Genes: SA1818: lipoprotein involved in pathogenicity.
- SA1754. Site: GTTAATGAATAATTAA at -77 (score 5.2). Genes: SA1754: hypothetical protein.
- SA1633. Sites: GTTAATAGATAGTTAA at -108 (score 5.8); GTTAATACATTTTTGA at -97 (score 4.6); TTTGATATTTAGTTAA at -86 (score 5). Genes: SA1633: beta-lactamase.
- SA1000. Sites: ATTAATGTTTAGTTAA at -99 (score 5.3); GTTAATAAATAGTTAA at -88 (score 6.1). Genes: SA1000: similar to fibrinogen binding protein.
- SA0357. Site: GTTAATCAAGAGTTAA at -95 (score 5.4). Genes: SA0357: hypothetical protein similar to exotoxin 2.
- SA0213. Site: ATTAATAAATAGTTAA at -100 (score 5.8). Genes: SA0213: putative membrane protein.
- map-map. Site: ATTAATATTCAGTTAA at -88 (score 5.2). Genes: map (SA1751): MHC class II analog protein; map (SA1750): MHC class II analog protein.
- lukS-lukF. Site: TTTAATAAATAGTTAA at -99 (score 6). Genes: lukS (SA1813): leukocidin lukS; lukF (SA1812): leukocidin lukF.
- lukE-lukD. Sites: GTTAATAATCAGTTAA at -335 (score 5.8); TTTAATGAACAGTTAA at -86 (score 5.5). Genes: lukE (SA1638): leukotoxin LukE; lukD (SA1637): leukotoxin, LukD.
- lpl1-lpl2-lpl3. Site: TTTAATAAATAGTTAA at -253 (score 6). Genes: lpl1 (SA0396): lipoprotein involved in pathogenicity; lpl2 (SA0397): lipoprotein involved in pathogenicity; lpl3 (SA0398): lipoprotein involved in pathogenicity.
- hlgC-hlgB. Site: GTTAATGAACAGTTAA at -86 (score 5.6). Genes: hlgC (SA2208): gamma-hemolysin component C; hlgB (SA2209): gamma-hemolysin component B.
- hla. Site: TTTAAATAAAAGTTAA at -190 (score 5.4). Genes: hla (SA1007): alpha-hemolysin.
- SA1003. Sites: GTTAATTAATAATTAG at -85 (score 4.6); ATTAATAATTAGTTAA at -81 (score 5.8). Genes: SA1003 (efb): similar to fibrinogen binding protein.

Biological process: Virulence
Effector: SaeS, sensor histidine kinase
Regulator family: OmpR
Regulator locus tag: SA0661
Regulog: SaeR - Staphylococcaceae
